A KEGG ortholog group

## Functional classification
  KEGG Orthology (KO) > Brite Hierarchies > Protein families: genetic information processing > Ubiquitin system
  Ubiquitin system > Ubiquitins and ubiquitin-like proteins > Ubiquitin-like proteins (UBLs)

This ortholog is ubiquitin D.
KEGG ortholog K12157
Symbol: UBD, FAT10

## Genes in model organisms
  Homo sapiens (human): UBD
  Mus musculus (house mouse): Ubd
  Rattus norvegicus (rat): Ubd

## References
  Liu YC et al. A MHC-encoded ubiquitin-like protein (FAT10) binds noncovalently to the spindle assembly checkpoint protein MAD2. Proc Natl Acad Sci U S A 96:4313-8 (1999) PMID:10200259
  Hipp MS et al. FAT10, a ubiquitin-independent signal for proteasomal degradation. Mol Cell Biol 25:3483-91 (2005) PMID:15831455
